Organism: Homo sapiens
Source: Almen2009, flag

Members (1207):
ABCA6, ABCA7, ABCC10, ABCD1, ABCD2, ABCD3, ABHD13, ACE, ACE2, ACP2, ACP3, ACP4, ACSF2, ACVR1, ACVR1B, ACVR1C, ACVR2A, ACVR2B, ADAM10, ADAM11, ADAM12, ADAM15, ADAM17, ADAM18, ADAM2, ADAM21, ADAM28, ADAM29, ADAM30, ADAM32, ADAM33, ADAM8, ADAM9, ADGRA2, ADGRB2, ADGRD1, ADGRE5, ADGRF3, ADGRF5, ADGRG1, ADGRG4, ADGRG6, ADGRL1, ADGRL3, ADGRL4, ADGRV1, ADRA2C, ADRB1, AGPAT1, ALG12
ALK, ALKBH5, AMFR, AMHR2, AMIGO1, AMIGO3, AMN, ANO7, ANTXR1, ANTXR2, ANTXRL, APCDD1, APH1B, APLP1, APLP2, APOO, APP, AQP12A, AQP12B, AREG, ARSD, ARSF, ART1, ART3, ASTN1, ATP5MC2, ATP6AP1, ATP6AP2, ATP6V0A2, AXL, BACE2, BCAM, BMPR1A, BMPR2, BOC, BRI3BP, BTC, BTLA, BTN1A1, BTN2A1, BTN2A2, BTN2A3P, BTN3A1, BTN3A2, BTN3A3, BTNL3, BTNL8, C11orf24, C11orf87, C14orf132
C19orf18, C1orf159, CA12, CA14, CA4, CA9, CACHD1, CACNA2D3, CACNA2D4, CACNG1, CACNG7, CADM1, CADM2, CADM3, CADM4, CARNS1, CASD1, CASR, CATSPERD, CATSPERE, CATSPERG, CCR7, CD101, CD164, CD164L2, CD180, CD19, CD1A, CD1B, CD1C, CD1D, CD1E, CD2, CD200R1L, CD22, CD226, CD244, CD248, CD27, CD300A, CD300C, CD300LD, CD300LG, CD320, CD33, CD34, CD3E, CD3G, CD4, CD40
CD44, CD46, CD48, CD5, CD52, CD58, CD6, CD68, CD7, CD79A, CD83, CD84, CD8B, CD8B2, CD93, CD99L2, CDCP1, CDH10, CDH11, CDH12, CDH15, CDH16, CDH17, CDH18, CDH19, CDH2, CDH20, CDH22, CDH24, CDH3, CDH4, CDH5, CDH6, CDH7, CDHR1, CDHR2, CDHR3, CDHR5, CDON, CEACAM18, CEACAM19, CEACAM5, CELSR1, CELSR2, CHL1, CHODL, CHRNA1, CHRNA10, CHRNA2, CHRNA4
CHRNA5, CHRNA9, CHRNB1, CHRNB2, CHRNB3, CHRNB4, CHRND, CHRNE, CHRNG, CLCC1, CLDN1, CLDN14, CLDN17, CLDN18, CLDN20, CLDN22, CLDN23, CLDN25, CLDN4, CLDN6, CLDN9, CLEC14A, CLGN, CLMP, CLSTN1, CLSTN2, CLTRN, CNNM1, CNNM3, CNNM4, CNTFR, CNTN1, CNTNAP1, CNTNAP2, CNTNAP3, CNTNAP3B, CNTNAP5, COPS6, COX8A, COX8C, CPD, CPM, CRB1, CRB2, CRB3, CRELD1, CRHR2, CRIM1, CRLF1, CRLF2
CRTAM, CSF1, CSF1R, CSF2RB, CSF3R, CSMD1, CSPG4, CSPG5, CTLA4, CTNS, CUZD1, CX3CL1, CXADR, CXorf66, CYP2S1, CYP39A1, CYP3A4, CYP4F12, CYP4F8, DAG1, DCBLD1, DCBLD2, DCC, DCHS1, DDOST, DDR1, DDR2, DGCR2, DHCR24, DLK1, DLK2, DLL1, DLL3, DLL4, DNAJC16, DNAJC25, DNER, DPEP1, DPEP2, DSC1, DSC2, DSC3, DSCAM, DSG1, DSG2, DSG3, DSG4, DUOX1, EDNRA, EDNRB
EFNA3, EFNA4, EFNA5, EFNB1, EFNB2, EFNB3, EGF, EGFR, EIF2AK3, ELFN2, EMB, EMC1, EMC10, EMC7, EMCN, EMP2, EMP3, ENDOD1, ENG, ENPP4, ENPP5, ENTPD2, ENTPD8, ENTREP1, EPCAM, EPGN, EPHA1, EPHA10, EPHA3, EPHA4, EPHA7, EPHA8, EPHB1, EPHB2, EPHB3, EPHB4, EPHX3, EPOR, EQTN, ERBB2, ERBB3, ERBB4, EREG, ERMAP, ERN1, ERVFC1, ERVFRD-1, ERVMER34-1, ERVW-1, ESAM
ETFDH, EVC2, F11R, F2R, F2RL1, F2RL2, F2RL3, FAM171B, FAM174A, FAM174B, FAM187A, FAM209A, FAM209B, FAM210B, FAT2, FCAR, FCGR1A, FCGR2A, FCGRT, FCRL1, FCRL2, FCRL3, FCRL4, FCRL6, FGFR1, FGFRL1, FKBP11, FLRT3, FLT1, FLT3LG, FLT4, FMO1, FMO2, FMO3, FMO4, FMO5, FMO6P, FNDC5, FOLR1, FREM2, FRRS1, FSHR, FURIN, FXYD3, FXYD4, FXYD6, FXYD6P3, FZD10, FZD2, FZD3
FZD5, FZD7, FZD8, FZD9, GABBR1, GABBR2, GABRA1, GABRA2, GABRA4, GABRA6, GABRB2, GABRD, GABRE, GABRG3, GABRP, GABRQ, GABRR1, GCGR, GFRA3, GFRAL, GHR, GHRHR, GINM1, GIPR, GLG1, GLIPR1, GLMP, GLP1R, GLRA2, GLRB, GP5, GP9, GPA33, GPC4, GPR158, GPR179, GPR180, GPR3, GPR37, GPR37L1, GPR63, GPR83, GPRC6A, GRAMD1A, GRIA1, GRIA2, GRIA3, GRIA4, GRID1, GRID2
GRIK2, GRIK4, GRIK5, GRIN1, GRIN2A, GRIN2B, GRIN2D, GRIN3B, GRM1, GRM2, GRM3, GRM4, GRM5, GSG1L, GUCY2C, GUCY2F, GYPA, GYPE, HACD2, HAVCR1, HAVCR2, HBEGF, HEG1, HEPACAM, HEPHL1, HFE, HGSNAT, HJV, HLA-A, HLA-B, HLA-C, HLA-DMA, HLA-DMB, HLA-DOA, HLA-DPA1, HLA-DPB1, HLA-DQA2, HLA-DRA, HLA-DRB1, HLA-DRB5, HLA-G, HPR, HSD17B2, HSD17B3, HSD17B7, HTR2C, HTR3A, HTR3B, HTR3C, HTR3D
ICAM1, ICAM2, ICAM3, ICAM4, ICAM5, ICOS, IER3IP1, IFI27, IFI6, IFNAR1, IFNGR1, IFNLR1, IGDCC3, IGDCC4, IGF1R, IGF2R, IGFLR1, IGSF11, IGSF8, IGSF9, IGSF9B, IL10RA, IL11RA, IL12RB2, IL13RA1, IL13RA2, IL15RA, IL17RA, IL17RB, IL17RC, IL17RD, IL18R1, IL18RAP, IL1R1, IL1R2, IL1RAP, IL1RAPL2, IL1RL1, IL20RA, IL22RA1, IL2RA, IL2RG, IL3RA, IL4R, IL5RA, IL6R, IL6ST, IL7R, INSRR, ITFG1
ITGA1, ITGA10, ITGA11, ITGA2, ITGA2B, ITGA3, ITGA5, ITGA6, ITGA8, ITGA9, ITGAL, ITGAV, ITGB1, ITGB2, ITGB3, ITGB4, ITGB6, ITGB7, ITGB8, ITPRIPL2, IZUMO1, JAG1, JAML, JTB, KCND1, KCNK15, KCNK3, KCNK6, KCNK9, KCNMB3, KCT2, KDR, KDSR, KIAA0319, KIAA2013, KIR2DL1, KIR2DL5B, KIR2DS1, KIR2DS3, KIR2DS4, KIR2DS5, KIR3DL3, KIRREL1, KIRREL2, KIRREL3, KIT, KL, KREMEN1, KREMEN2, KRT10-AS1
L1CAM, LACTB, LAG3, LAIR1, LAMP3, LAYN, LCT, LCTL, LDLR, LDLRAD3, LGR4, LGR6, LHCGR, LIFR, LILRA2, LILRA3, LILRA4, LILRB5, LIM2, LINGO1, LINGO2, LINGO4, LMAN1, LMAN2L, LMTK2, LRAT, LRCH3, LRCH4, LRFN1, LRFN2, LRFN3, LRFN4, LRIG2, LRIG3, LRIT1, LRP1, LRP10, LRP11, LRP12, LRP2, LRP5, LRP6, LRP8, LRRC15, LRRC19, LRRC24, LRRC25, LRRC3, LRRC32, LRRC37A2
LRRC3B, LRRC4B, LRRC4C, LRRC52, LRRN1, LRRN2, LRRN3, LRRN4, LRRN4CL, LRRTM1, LRRTM2, LRRTM4, LRTM1, LSAMP, LTBR, LTC4S, LTK, LY6D, LY6G6C, LY75, LYNX1, LYPD3, LYPD5, LYPD6B, LYPD8, LYVE1, M6PR, MAG, MANSC1, MARCHF4, MBOAT4, MBTPS1, MCAM, MEGF10, MEGF11, MEGF8, MEGF9, MEP1B, MERTK, MET, MFAP3, MFAP3L, MFSD3, MFSD4B, MFSD5, MFSD6L, MGST2, MILR1, MLEC, MMGT1
MMP14, MMP15, MMP16, MMP24, MOGAT2, MOXD1, MPEG1, MPIG6B, MPL, MPV17L2, MPZL1, MPZL2, MR1, MRC1, MST1R, MTCL3, MUC1, MUC4, MUL1, MXRA8, MYMK, NAGPA, NALF2, NCAM1, NCAM2, NCR1, NCR2, NCR3, NCR3LG1, NCSTN, NDFIP1, NDFIP2, NDUFB11, NECTIN1, NECTIN2, NECTIN4, NEGR1, NEO1, NETO1, NETO2, NFASC, NGFR, NGLY1, NIPA1, NKAIN1, NKAIN2, NKAIN3, NKAIN4, NKG7, NLGN2
NLGN3, NLGN4X, NOTCH2, NOTCH3, NOTCH4, NPC1, NPC1L1, NPFFR2, NPHS1, NPR1, NPR2, NPR3, NPTN, NPY4R, NRCAM, NRP2, NRROS, NRXN1, NRXN2, NRXN3, NT5E, NTRK1, NTRK3, NUP210, NUP210L, OR10G6, OR10G7, OR11H6, OR13C3, OR14A2, OR51B2, OR51B4, OR51D1, OR51J1, OR52A5, OR52L1, OR5H6, OR6K6, OR7E24, OSMR, OSTM1, PAM, PAPPA2, PARM1, PCDH11Y, PCDH17, PCDH18, PCDH19, PCDH7, PCDH8
PCDH9, PCDHAC2, PCDHB1, PCDHB10, PCDHB11, PCDHB12, PCDHB13, PCDHB14, PCDHB15, PCDHB16, PCDHB2, PCDHB3, PCDHB4, PCDHB5, PCDHB6, PCDHB7, PCDHB8, PCDHB9, PDGFRA, PDGFRB, PDZK1IP1, PEAR1, PECAM1, PERM1, PGAP3, PGAP6, PI16, PIANP, PIGG, PIGK, PIGN, PIGO, PIGP, PIGR, PIGT, PIGU, PIGX, PIGY, PIK3IP1, PILRA, PILRB, PKD1, PKD1L2, PLA2R1, PLB1, PLGRKT, PLXDC1, PLXDC2, PLXNA1, PLXNA3
PLXNA4, PLXNB1, PLXNB2, PLXNB3, PLXNC1, PLXND1, PMEL, PMP22, PNKD, PODXL2, PRIMA1, PRLR, PRND, PROM1, PROM2, PRRG2, PRRG4, PRRT3, PRRT4, PRSS8, PRTG, PTGFR, PTK7, PTPRB, PTPRCAP, PTPRF, PTPRN, PTPRN2, PTPRS, PTPRT, PTPRU, PTTG1IP, PVR, Q9N2K0, QSOX1, QSOX2, RAET1E, RAET1G, RAMP1, RAMP3, REEP2, REEP4, RELL1, RELT, RET, RIC3, RNF103, RNF128, RNF13, RNF130
RNF149, RNF150, RNF167, RNF43, RNFT1, ROBO4, ROR1, ROR2, ROS1, SARAF, SCARB1, SCARB2, SCARF1, SCN1B, SCN2B, SCN3B, SCTR, SDC1, SDC2, SDC4, SECTM1, SEL1L, SELE, SELPLG, SEMA4A, SEMA4C, SEMA4D, SEMA4F, SEMA4G, SEMA5A, SEMA6A, SEMA6B, SEMA6C, SEMA6D, SEZ6, SEZ6L, SFXN5, SGCA, SHISA2, SHISA3, SHISA4, SHISA5, SHISA8, SHISAL1, SIDT1, SIGLEC1, SIGLEC10, SIGLEC12, SIGLEC14, SIGLEC15
SIGLEC5, SIGLEC7, SIGLEC8, SIGLEC9, SIRPB1, SIRPB2, SIRPG, SIT1, SLAMF1, SLAMF6, SLAMF7, SLAMF8, SLAMF9, SLC10A5, SLC10A7, SLC13A3, SLC24A5, SLC25A14, SLC25A16, SLC25A35, SLC25A43, SLC27A1, SLC27A2, SLC27A4, SLC27A5, SLC27A6, SLC2A10, SLC35B4, SLC35C1, SLC35E1, SLC35F6, SLC39A10, SLC39A12, SLC39A13, SLC39A4, SLC39A6, SLC39A8, SLC46A3, SLC52A1, SLC52A2, SLC52A3, SLC5A6, SLC66A3, SLC8A1, SLC8A2, SLC8B1, SLC9A2, SLC9A3, SLC9A4, SLC9A5
SLC9A7, SLITRK1, SLITRK2, SLITRK3, SLITRK4, SLITRK6, SLURP2, SMIM9, SMO, SNHG28, SNORC, SORCS1, SORCS2, SORL1, SORT1, SPACA1, SPINT1, SPN, SPPL2A, SPPL2B, SPPL2C, SSR1, STAB1, STAB2, STARD3, STIM1, STS, STUM, SUSD1, SUSD2, SYNPR, SYT13, SYVN1, TAAR6, TACSTD2, TAP2, TAPBP, TAPBPL, TAS1R1, TAS1R2, TAS1R3, TCTA, TECTA, TGFA, TGFBR1, TGFBR3, TGOLN2, THBD, THSD1, THSD4
THSD7A, TIE1, TIGIT, TIMD4, TLCD1, TLCD3A, TLR1, TLR2, TLR3, TLR4, TM2D2, TM2D3, TM6SF2, TM7SF2, TM7SF3, TM9SF2, TM9SF3, TM9SF4, TMCO3, TMED1, TMED10, TMED2, TMED4, TMED5, TMED6, TMED7, TMEM101, TMEM108, TMEM109, TMEM119, TMEM123, TMEM129, TMEM130, TMEM131, TMEM132A, TMEM132E, TMEM138, TMEM139, TMEM145, TMEM14A, TMEM150A, TMEM154, TMEM158, TMEM161A, TMEM165, TMEM167A, TMEM178A, TMEM179B, TMEM182, TMEM190
TMEM196, TMEM204, TMEM207, TMEM210, TMEM234, TMEM25, TMEM256, TMEM26, TMEM273, TMEM276, TMEM35B, TMEM41A, TMEM52, TMEM52B, TMEM59L, TMEM60, TMEM62, TMEM63B, TMEM67, TMEM81, TMEM87A, TMEM87B, TMEM89, TMEM92, TMEM95, TMEM9B, TMIE, TMIGD2, TMPRSS12, TMTC2, TMX3, TMX4, TNFRSF10A, TNFRSF10B, TNFRSF11A, TNFRSF19, TNFRSF1B, TNFRSF21, TNFRSF25, TNFRSF4, TNFRSF8, TP53I13, TPBG, TPO, TRABD2A, TRBV7-9, TREM1, TREML1, TRIL, TSHR
TXNDC15, TYR, TYRO3, TYROBP, TYRP1, UBAC2, UGT1A3, UGT2A1, UGT2A2, UGT2A3, UGT2B10, UGT2B11, UGT2B15, UGT2B28, UGT2B4, UGT2B7, UGT3A1, UGT3A2, UGT8, ULBP1, ULBP2, UMODL1, UNC5A, UNC5B, UNC5C, UNC93A, UPK2, UPK3A, UQCC4, VASN, VCAM1, VIPR2, VLDLR, VNN2, VOPP1, VSIG1, VSIG10, VSIG2, VSIG4, VSIG8, VSTM1, VSTM2L, VSTM4, WBP1L, XG, XK, XKR5, XKR8, ZACN, ZAN
ZDHHC16, ZFTRAF1, ZNRF3, ZP1, ZP3, ZP4, ZPLD1

Category: phobius secreted